Cell mechanisms by which MPLA prevents inhibition of  absorption by LPS in the MTAL
Monophosphoryl lipid A induces protection against LPS in medullary thick ascending limb through a TLR4-TRIF-PI3K signaling pathway. Bruns A. Watts, et al. Am J Physiol Renal Physiol. 2017 Jul 1;313(1):F103-F115. PMC5538844, Fig. 10

Model of cell mechanisms by which MPLA prevents inhibition of absorption by LPS in the MTAL. MPLA activates a basolateral TLR4-TRIF-PI3K-Akt signaling pathway that prevents LPS-induced activation of ERK through TLR4 and MyD88. This, in turn, prevents ERK-mediated inhibition of NHE3 and absorption (). §The precise molecular mechanism underlying the inhibitory signaling interaction is undetermined but may involve MPLA-induced Akt-dependent activation of intracellular molecules that negatively regulate the TLR4-MyD88 pathway (see text for details). Arrows do not necessarily imply direct relationships; regulatory steps may involve additional signaling components.

Candidate Homo sapiens genes, from OCR of the figure and alias matching: PIK3CA, PIK3CB, PIK3CD, PIK3CG, PIK3R4, AKT1, AKT3, PIK3R6, PIK3R5, IRAK1, AKT2, MAPK3, MAPK1, MAP2K1, PIK3R3, MYD88, SLC9A3, IRF6, TLR4, IRAK4, MAP2K2, TLR2, TRAF6
